Relations of Homo sapiens KYNU in HumanCyc, through Pathway Commons
Pathway Commons derived these pairs by rule from the database's reactions. Any PMIDs belong to those reactions, and may not test the pair.

KYNU catalyses a step that precedes the step catalysed by AARS1 [PMID 7654687, 9180257, 16906134]; AARS2 [PMID 9180257]; AGXT [PMID 6783036, 9180257]; AGXT2 [PMID 9180257, 20018850]; GPT [PMID 1931970, 9180257, 11863375]; GPT2 [PMID 9180257, 11863375].